Possible Homo sapiens genes, matched automatically to the figure's text: NUDT1, SLTM, GPR4, INS, GPHA2, XCR1

Caption: Yeast nutrient receptors that sense external nutrient availability. Nutrient sensing transceptors and G-protein coupled receptors in Saccharomyces cerevisiae, Cryptococcus neoformans, and Candida albicans are shown. Nutrient sensors for glucose (Glu), amino acids (Aa), ammonium (Am), sulfate (Sul), phosphate (Pho), zinc (Zn), iron (Fe), methionine (Met), and inositol (Ins) have been identified. Dashed lines group those transceptors that rapidly activate the PKA pathway by an unknown mechanism. The ammonium transceptors from S. cerevisiae (Mep2), C. albicans (Mep2), and C. neoformans (Amt2) regulate morphology changes in response to ammonium import.
Paper: Nutrient and Stress Sensing in Pathogenic Yeasts. Julian C. Rutherford, et al. Front Microbiol. 2019;10:442. PMC6423903, FIGURE 1
Pathway figure: Yeast nutrient receptors that sense external nutrient availability
